Regulation of Ceramide Biosynthesis by TOR Complex 2
Regulation of Ceramide Biosynthesis by TOR Complex 2. Sofia Aronova, et al. Cell Metab. ;7(2):10.1016/j.cmet.2007.11.015. PMC3882310, Figure 7

(A) TORC2 signals to Ypk2 to positively regulate de novo synthesis of ceramides at a step that is antagonized by calcineurin.(B) Interplay between TORC2 and PHS for activation of Ypk2 for ceramide synthesis. See text for details.

Candidate Homo sapiens genes, from OCR of the figure and alias matching: ACTG2, ACTG1, PPP3CA, ACTA1, PPP3CB, ACTC1, PPP3R2, CRTC2, GLI3, PPP3R1, PPP3CC, ACTB, ACTA2
